Reaction: pentadecanoate [side 1] + H(+) [side 2] + ADP [side 2] + phosphate [side 2] = pentadecanoate [side 2] + ATP [side 2] + H2O [side 2]
Mass and charge balanced. Transport between compartments.

The same reaction in each source database:
- BiGG: ADP C10H12N5O10P2 [cytosol] + H+ [cytosol] + Phosphate [cytosol] + Pentadecanoate  C150  C15H29O2 [extracellular] = ATP C10H12N5O13P3 [cytosol] + H2O H2O [cytosol] + Pentadecanoate  C150  C15H29O2 [cytosol]
- VMH: Water [cytosol] + ATP [cytosol] + pentadecanoate [cytosol] => h [cytosol] + ADP [cytosol] + hydrogenphosphate [cytosol] + pentadecanoate [extracellular]

Names: HMR 0215

Source identifiers: BiGG HMR_0215, VMH HMR_0215
MetaNetX MNXR158266
